Pathway: CDP-diacylglycerol biosynthesis
Organism: Shewanella sp. (strain MR-4)

Class: Phospholipid metabolism

Sub-pathway: CDP-diacylglycerol from sn-glycerol 3-phosphate
Step 1 of 3: Glycerol-3-phosphate acyltransferase, gene plsB (Shewmr4_3788), UniProt Q0HDL6, EC 2.3.1.15
  sn-glycerol 3-phosphate + an acyl-CoA = a 1-acyl-sn-glycero-3-phosphate + CoA [RHEA:15325]
  Location: Cell inner membrane; Peripheral membrane protein; Cytoplasmic side
  Evidence for the pathway: by sequence model
